MNXR162043: Phospholipid: diacylglycerol acyltransferase (16:0/14:0/16:0)

Reaction: 1,2-Diacyl-sn-glycerol(16:0/14:0) (MNXM1091510) + Phosphatidylethanolamine(14:0/16:0) (MNXM1093835) = Triacylglycerol (16:0/14:0/16:0) (MNXM1094172) + 1-tetradecanoyl-sn-glycero-3-phosphoethanolamine (MNXM1369092)
Not balanced or not checked.
Compounds:
- 1,2-Diacyl-sn-glycerol(16:0/14:0) (MNXM1091510; biggM:12dgr160140)
- Phosphatidylethanolamine(14:0/16:0) (MNXM1093835; biggM:pe140160)
- Triacylglycerol (16:0/14:0/16:0) (MNXM1094172; biggM:tag160140160)
- 1-tetradecanoyl-sn-glycero-3-phosphoethanolamine (MNXM1369092; chebi:84299), C19H40NO7P, charge 0, SMILES CCCCCCCCCCCCCC(=O)OC[C@@H](O)COP(=O)([O-])OCC[NH3+]

The same reaction in each source database:
- BiGG PLDAGAT_PALM_MYRS_PALM_PE_9_c (Phospholipid: diacylglycerol acyltransferase (16:0/14:0/16:0)): 1-Acyl-sn-glycero-3-phosphoethanolamine (n-C14:0) + Triacylglycerol (16:0/14:0/16:0) = 1,2-Diacyl-sn-glycerol(16:0/14:0) + Phosphatidylethanolamine(14:0/16:0)
